# Multidrug resistance, efflux pump AcrEF-TolC
KEGG module M00696
Class: Signature modules > Gene set > Drug resistance

Required orthologs, block by block:
1) TetR/AcrR family transcriptional regulator, acrEF/envCD operon repressor (envR, acrS, K18140) Genes: E. coli envR.
2) complex of membrane fusion protein, multidrug efflux system (acrE, K18141) + multidrug efflux pump (acrF, K18142) + outer membrane protein (tolC, bepC, K12340) Genes: E. coli acrE, acrF, tolC.

Logical definition:
K18140 K18141+K18142+K12340

Organisms with the complete set:
- 266 genomes: Bacteria 266
- Including Escherichia coli K-12 MG1655

Comment:
- Resistance mechanism: limitation of drug accumulation as a result of active drug efflux

References:
- Kobayashi K et al. Suppression of hypersensitivity of Escherichia coli acrB mutant to organic solvents by integrational activation of the acrEF operon with the IS1 or IS2 element. J Bacteriol 183:2646-53 (2001) doi:10.1128/JB.183.8.2646-2653.2001
- Fernandez L and Hancock RE. Adaptive and mutational resistance: role of porins and efflux pumps in drug resistance. Clin Microbiol Rev 25:661-81 (2012) doi:10.1128/CMR.00043-12
- Poole K. Efflux-mediated multiresistance in Gram-negative bacteria. Clin Microbiol Infect 10:12-26 (2004) doi:10.1111/j.1469-0691.2004.00763.x
